Text mining of the figure suggests these Homo sapiens genes: RHOA, HIF1A, IL18, PGP, KLHL27

Caption: Figure 1. Consequences of mevalonate pathway inhibition in malignant cells and dendritic cells with zoledronic acid or simvastatin. (A) In tumor cells, the zoledronic acid (ZA)-mediated inhibition of farnesyl pyrophosphate (FPP) synthase (FPPS) results in decreased hypoxia-inducible factor 1α (HIF-1α) activity and limited P-glycoprotein (Pgp) expression, thus favoring the intracellular accumulation of doxorubicin (Doxo) and calreticulin (CRT) exposure. In this setting, dying cancer cells are engulfed by dendritic cells (DCs), representing the afferent arm of immunogenic cell death (ICD), and become able to prime antitumor cytotoxic T-cell responses, the efferent arm of ICD. ZA also induces the intracellular accumulation and release of isopentenyl pyrophosphate (IPP), leading to an increased functional activation of Vγ9Vδ2 T cells. In DCs, the ZA-dependent deprivation of isoprenoids stimulated the caspase-1-dependent production of interleukin (IL)-1β and IL-18, in turn promoting the activation of natural killer (NK) cells. ZA-treated DCs also release IPP, further activating Vγ9Vδ2 T cells, which are potent adjuvants for MHC-restricted αβ CD8+ T as well as NK cells. Thus, the afferent and efferent arms of ICD are boosted by the activation of Vγ9Vδ2 T cells. (B) The administration of simvastatin (Sim) to malignant cells inhibits cholesterol synthesis and hence limits the activity of the Pgp, thus favoring (to some extent) the intracellular accumulation of Doxo. However, Sim fails to decrease Pgp expression levels, to stimulate CRT exposure and to promote ICD. Moreover, the Sim-dependent inhibition of 3-hydroxy-3-methylglutaryl-CoA (HMGCoA) reductase (HMGCoAR) is not associate with the accumulation/release of IPP, implying that Sim is incapable of functionally recruiting Vγ9Vδ2 T cells. CoA, coenzyme A; GGPP, geranylgeranyl pyrophosphate.
Paper: Inhibition of the mevalonate pathway to override chemoresistance and promote the immunogenic demise of cancer cells. Chiara Riganti, et al. Oncoimmunology. 2013 Sep 1;2(9):e25770. PMC3850498
Pathway figure: Inhibition of the mevalonate pathway to override chemoresistance and promote the immunogenic demise of cancer cells
